Reaction: NADH + a 3-oxo bile acid CoA + H(+) = a 3alpha-hydroxy bile acid CoA + NAD(+)
Mass and charge balanced.
Compounds:
- NADH (MNXM10; chebi:57945), C21H27N7O14P2, charge -2, SMILES NC(=O)C1=CN([C@@H]2O[C@H](COP(=O)([O-])OP(=O)([O-])OC[C@H]3O[C@@H](N4C=NC5=C4N=CN=C5N)[C@H](O)[C@@H]3O)[C@@H](O)[C@H]2O)C=CC1
- a 3-oxo bile acid CoA (MNXM166754; chebi:138843), C45H68N7O18P3S, charge -4, SMILES C[C@H](CCC(=O)SCCNC(=O)CCNC(=O)[C@H](O)C(C)(C)COP(=O)([O-])OP(=O)([O-])OC[C@H]1O[C@@H](N2C=NC3=C2N=CN=C3N)[C@H](O)[C@@H]1OP(=O)([O-])[O-])[C@H]1CCC2C3CCC4CC(=O)CC[C@]4(C)C3CC[C@@]21C
- H(+) (MNXM1; mnx:PROTON), H, charge 1, SMILES [H+]
- a 3alpha-hydroxy bile acid CoA (MNXM166755; chebi:138842), C45H70N7O18P3S, charge -4, SMILES C[C@H](CCC(=O)SCCNC(=O)CCNC(=O)[C@H](O)C(C)(C)COP(=O)([O-])OP(=O)([O-])OC[C@H]1O[C@@H](N2C=NC3=C2N=CN=C3N)[C@H](O)[C@@H]1OP(=O)([O-])[O-])[C@H]1CCC2C3CCC4C[C@H](O)CC[C@]4(C)C3CC[C@@]21C
- NAD(+) (MNXM8; chebi:57540), C21H26N7O14P2, charge -1, SMILES NC(=O)C1=CC=C[N+]([C@@H]2O[C@H](COP(=O)([O-])OP(=O)([O-])OC[C@H]3O[C@@H](N4C=NC5=C4N=CN=C5N)[C@H](O)[C@@H]3O)[C@@H](O)[C@H]2O)=C1

The same reaction in each source database:
- MetaCyc: a 3alpha-hydroxy bile acid CoA ester + NAD+ = a 3-oxo bile acid CoA ester + NADH + H+
- Rhea: a 3alpha-hydroxy bile acid CoA + NAD(+) = a 3-oxo bile acid CoA + NADH + H(+)
- ModelSEED: NAD + 3alpha-hydroxysteroyl-CoA = NADH + H+ + 3-Oxosteroyl-CoA

Names: 3alpha-hydroxybile acid CoA 3-dehydrogenase
EC numbers: 1.1.1.395 (3alpha-hydroxybile acid CoA 3-dehydrogenase)
Source identifiers: MetaCyc RXN-17408, Rhea 55380, ModelSEED rxn48363
MetaNetX MNXR120894
